PTPN6
Type: protein
Organism: Homo sapiens
Identifier: P29350
Protein name: Tyrosine-protein phosphatase non-receptor type 6

Curated causal relations that act on it:
1. FCRL3 (Fc receptor-like protein 3) up-regulates the activity of PTPN6 by binding.
  Evidence (PMID 12051764; in vitro): Tyrosine phosphorylation of SPAP2a by c-Src and in vitro. Tyrosine-phosphorylated SPAP2 is specifically associated with SH2 domain-containing tyrosine kinases Syk and Zap70 and SH2 domain-containing tyrosine phosphatases SHP-1 and SHP-2. Site-specific mutagenesis studies revealed that tyrosyl residues 650 and 662 embedded in the ITIMs are responsible for the binding of Syk and Zap70 while tyrosyl residues 692 and 722 embedded in the ITIMs are involved in interactions with SHP-1 and SHP-2.
2. ABL1 (Tyrosine-protein kinase ABL1) up-regulates the activity of PTPN6 by phosphorylation at Tyr564 (SKHKEDVyENLHTKN), Tyr536 (QKGQESEyGNITYPP).
  Evidence (PMID 8692915; Homo sapiens): The results demonstrate that the SH3 domain of ABL1 interacts with a WPDHGVPSEP motif (residues 417-426) in the catalytic domain of SHPTP1 and that ABL1 phosphorylates C terminal Y536 and Y564 sites.
  Evidence (PMID 8692915; Homo sapiens, U-937 cell): Treatment with ionizing radiation is associated with c-Abl-dependent tyrosine phosphorylation of SHPTP1. The results demonstrate that the SH3 domain of c-Abl interacts with a WPDHGVPSEP motif (residues 417-426) in the catalytic domain of SHPTP1 and that c-Abl phosphorylates C terminal Y536 and Y564 sites.
  Evidence (PMID 12468540; in vitro): Incorporation of Pmp at the 536 site led to 4-fold stimulation of the SHP-1 tyrosine phosphatase activity whereas incorporation at the 564 site led to no effect
  Evidence (PMID 8692915; Homo sapiens, U-937 cell): The SH3 domain of c-Abl interacts with a WPDHGVPSEP motif (residues 417-426) in the catalytic domain of SHPTP1 and that c-Abl phosphorylates C terminal Y536 and Y564 sites. The functional significance of the c-Abl-SHPTP1 interaction is supported by the demonstration that, like c-Abl, SHPTP1 regulates the induction of Jun kinase activity following DNA damage.
3. FYN (Tyrosine-protein kinase Fyn) up-regulates the activity of PTPN6 by phosphorylation at Ser591 (DKEKSKGsLKRK).
  Evidence (PMID 28811476; Homo sapiens): By contrast, receptor multivalent aggregation induced a Fyn-dependent SHP-1 S591 phosphorylation (Fig.  xref ). Fyn simultaneously activates the PI3K-PKCα pathway, leading to SHP-1 phosphorylation on serine 591.
4. INSR (Insulin receptor) up-regulates PTPN6 by phosphorylation at Tyr536 (QKGQESEyGNITYPP).
  Evidence (PMID 7512963; Homo sapiens): Insulin stimulates the phosphorylation of tyr538 and the catalytic activity of ptp1c, a protein tyrosine phosphatase with src homology-2 domains. these results suggest that ptp1c is a target protein for the insulin receptor tyrosine kinase
5. LCK (Tyrosine-protein kinase Lck) up-regulates PTPN6 by phosphorylation at Tyr564 (SKHKEDVyENLHTKN).
  Evidence (PMID 8114715; Homo sapiens, T-lymphocyte): The two sites (y-536 and y-564) which are directly phosphorylated by lck in vitro are also phosphorylated in vivo in lstra cells. One of these sites (y-564) is phosphorylated in t cells in response to lck activation.
6. LCK (Tyrosine-protein kinase Lck) up-regulates the activity of PTPN6 by phosphorylation at Tyr536 (QKGQESEyGNITYPP).
  Evidence (PMID 8114715; Mus musculus, T-lymphocyte): Two sites (Y-536 and Y-564) which are directly phosphorylated by Lck in vitro are also phosphorylated in vivo in LSTRA cells. .
7. LYN (Tyrosine-protein kinase Lyn) up-regulates the activity of PTPN6 by phosphorylation at Tyr564 (SKHKEDVyENLHTKN).
  Evidence (PMID 10574931; Homo sapiens, HEK-293 cell): Lyn phosphorylates SHPTP1 at the C-terminal Tyr-564 site. Lyn-mediated phosphorylation of SHPTP1 stimulates SHPTP1 tyrosine phosphatase activity.
8. PRKG2 (cGMP-dependent protein kinase 2) up-regulates the activity of PTPN6 by phosphorylation at Ser557 (AKASRTSsKHKEDVY), Ser553 (KNAHAKAsRTSSKHK), Ser556 (HAKASRTsSKHKEDV).
  Evidence (PMID 21177494; Homo sapiens, HEK-293T cell): PKGII directly phosphorylated and stimulated SHP-1 activity
9. SRC (Proto-oncogene tyrosine-protein kinase Src) up-regulates PTPN6 by phosphorylation at Tyr564 (SKHKEDVyENLHTKN), Tyr536 (QKGQESEyGNITYPP).
  Evidence (PMID 14699166; Homo sapiens): Recombinant shp-1 had elevated activity subsequent to phosphorylation by src in vitro, and shp-1 variants with mutated phosphorylation sites in the c terminus, shp-1 y538f, and shp-1 y538f,y566f were less active toward src-generated phosphoproteins in intact cells.
10. PKNOX1 (Homeobox protein PKNOX1) increases the expression of PTPN6 by transcriptional regulation (indirect).
  Evidence (PMID 20864515; Homo sapiens, Hep-G2 cell): Prep1 overexpression in HepG2 liver cells upregulated SYP and SHP1 and inhibited insulin-induced IR and IRS1/2 phosphorylation and was accompanied by reduced glycogen content.
11. 8-Hydroxy-7-(6-sulfo-naphthalen-2-ylazo)-quinoline-5-sulfonic acid (chemical) down-regulates the activity of PTPN6 by chemical inhibition.
  Evidence (PMID 19233143; in vitro): In this study, we screened protein tyrosine phosphatases (PTPs) by in vitro phosphatase assays to identify PTPs that are inhibited by 8-hydroxy-7-(6-sulfonaphthalen-2-yl)diazenyl-quinoline-5-sulfonic acid (NSC-87877), a potent inhibitor of SHP-1 and SHP-2 PTPs.
12. 8-oxo-7-[(6-sulfo-2-naphthalenyl)hydrazinylidene]-5-quinolinesulfonic acid (chemical) down-regulates the activity of PTPN6 by chemical inhibition.
  Evidence (PMID 20337577; Homo sapiens): NSC-87877 (1, Fig. (7)) was identified as a Shp2 PTP inhibitor with an IC50 of 0.33 μM [83]. NSC-87877 inhibits Shp1 with the same potency.
13. CDK2 (Cyclin-dependent kinase 2) destabilizes PTPN6 by phosphorylation.
  Evidence (PMID 18617527; Homo sapiens): Interaction between SHP-1 and Cdk2 was confirmed by co-immunoprecipitations whereby co-precipitated Cdk2 phosphorylated SHP-1 protein.
14. PRKCA (Protein kinase C alpha type) down-regulates PTPN6 by phosphorylation at Ser591 (DKEKSKGsLKRK).
  Evidence (PMID 15269224; Homo sapiens): Protein kinase calpha therefore critically and negatively regulates shp-1 function, forming part of a mechanism to retain shp-1 in a basal active state through interaction with its sh2 domains, and phosphorylating its c-terminal ser591 upon cellular activation
15. PRKCQ (Protein kinase C theta type) down-regulates the activity of PTPN6 by phosphorylation at Ser591 (DKEKSKGsLKRK).
  Evidence (PMID 35258455; Homo sapiens, natural killer cell): SHP-1 phosphorylation is mediated through PKC-θ. Here, we show that phosphorylation of SHP-1 in NK cells on the S591 residue by PKC-θ promotes the inhibited SHP-1 'folded' state. Silencing PKC-θ maintains SHP-1 in the active conformation, reduces NK cell activation and cytotoxicity, and promotes tumor progression in vivo.
16. FLT3 (Receptor-type tyrosine-protein kinase FLT3) represses the expression of PTPN6 by transcriptional regulation (indirect).
  Evidence (PMID 15574429; Homo sapiens): Expression of FLT3/ITD induces down-regulation of SHP-1 expression and activity
17. FLT3 (Receptor-type tyrosine-protein kinase FLT3) down-regulates the quantity of PTPN6 by transcriptional regulation (indirect).
  Evidence (PMID 15574429; Homo sapiens, TF-1 cell): Furthermore, a small but reproducible growth/survival advantage was observed in both TF-1 and TF-1/ITD cells when SHP-1 expression was knocked down by RNAi. Taken together, these data provide the first evidence that suppression of SHP-1 by FLT3/ITD signaling may be another mechanism contributing to the transformation by FLT3/ITD mutations
18. ABL1 (Tyrosine-protein kinase ABL1) acts, with unknown effect, on PTPN6 by phosphorylation at Tyr564 (SKHKEDVyENLHTKN).
  Evidence (PMID 8692915; Homo sapiens, U-937 cell): Treatment with ionizing radiation is associated with c-Abl-dependent tyrosine phosphorylation of SHPTP1. The results demonstrate that the SH3 domain of c-Abl interacts with a WPDHGVPSEP motif (residues 417-426) in the catalytic domain of SHPTP1 and that c-Abl phosphorylates C terminal Y536 and Y564 sites.
  Evidence (PMID 12468540; in vitro): Incorporation of Pmp at the 536 site led to 4-fold stimulation of the SHP-1 tyrosine phosphatase activity whereas incorporation at the 564 site led to no effect